Compound: 8-(1,1-Dimethylallyl)galangin
KEGG compound C11581
Also called: 8-(1,1-DMA)galangin

[Properties]
  Formula: C20H18O5
  Exact mass: 338.1154
  Mol weight: 338.35

[Classification]
  Lipids > PK  Polyketides > PK12 Flavonoids > PK1211 Flavones and Flavonols

[Cross-references]
  PubChem: 13746
  ChEBI: 2303
  LIPIDMAPS: LMPK12111641
  KNApSAcK: C00004990
  J-GLOBAL: J1.477.891H
